Curated chemical-gene interactions, Comparative Toxicogenomics Database
Organism: Sus scrofa

The compound results in increased activity of protein:
- CASP3 (PMID 14705839)
- CYP2E1 (PMID 12781212)

Interactions in context:
- aspartyl-glutamyl-valyl-aspartal inhibits the reaction [the compound results in increased activity of CASP3 protein] (PMID 14705839)
- CASP3 protein affects the susceptibility to the compound (PMID 14705839)
- CAT protein inhibits the reaction [the compound results in increased secretion of Malondialdehyde] (PMID 12781212)
- Disulfiram inhibits the reaction [the compound results in increased activity of CYP2E1 protein] (PMID 12781212)

Compound: 4-xylene (MeSH C031286)
